Organism: Arabidopsis thaliana
Source: PlantGSEA

Genes (10):
- AT1G15860 (defective in cullin neddylation protein (DUF298))
- AT1G59860 (HSP20-like chaperones superfamily protein)
- AT3G06270 (Protein phosphatase 2C family protein)
- BRD4 (bromodomain 4)
- GLP10 (germin-like protein 10)
- GSO1 (Leucine-rich repeat transmembrane protein kinase)
- HDG11 (homeodomain GLABROUS 11)
- MIR829 (ncRNA)
- OFP17 (ovate family protein 17)
- TRN1 (tornado 1)

Set: BREAKFIELD_ADJUSTED_XXX-MIR829.2X1
Predicted and Adjusted targets of ath-miR829.2-star according to Breakfield et al., Genome Research 2011.
Collection: other
